Recent discoveries on the protective role of IL-22 against tissue injury
Interleukin-22 acts as a mitochondrial protector. Seonghwan Hwang, et al. Theranostics. 2020;10(17):7836-7840. PMC7359092, F1

Recent discoveries on the protective role of IL-22 against tissue injury. IL-22 ameliorates NASH via STAT3-dependent induction of antioxidant enzymes, MT1/2. IL-22/STAT3-dependent induction of cyclin D1, BCL2, and anti-bacterial genes as well as MT1/2 contributes to the amelioration of ACLF. The IL-22/STAT3/AMPK pathway promotes autophagy-dependent mitochondrial protection, which in turn protects against APAP-induced liver injury. AMPK/AKT/mTOR signaling is also activated by IL-22, which induces genes involved in glycolysis and metabolic reprogramming, thereby suppressing the liver injury caused by HFD feeding or cisplatin treatment. The IL-22/STAT3 pathway upregulates FGF21 in hepatocytes, which in turn upregulates cardiomyocyte survival genes and repairs myocardial infarction-derived cardiac injury. IL-22 produced by intestinal innate lymphoid cells upregulates REG3G that inhibits ethanol-induced bacterial growth and translocation to the liver, thereby protecting against alcohol-induced liver injury. ACLF: acute-on-chronic liver failure; AMPK: AMP-activated protein kinase; APAP: acetaminophen; BCL2: B cell lymphoma/leukemia-2; FGF21: fibroblast growth factor 21; HFD: high-fat diet; MT: metallothionein; mTOR: mammalian target of rapamycin; NASH: nonalcoholic steatohepatitis; REG3G: regenerating islet-derived protein 3 gamma; STAT3: signal transducers and activators of transcription 3.

Text mining of the figure suggests these Homo sapiens genes: REG3G, FGF21, CCND1, BCL2, STAT3, MTOR
Text mining of the figure suggests these Mus musculus genes: Reg3g, Mt1, Mt2, Fgf21, Ccnd1, Bcl2, Stat3, Mtor
